Reaction: (2R,3S)-2-methylmalyl-CoA hydro-lyase (2-methylfumaryl-CoA-forming)
KEGG reaction R05076

[Equation]
L-erythro-3-Methylmalyl-CoA <=> 2-Methylfumaryl-CoA + H2O

[Compounds]
- H2O (C00001, H2O)
- L-erythro-3-Methylmalyl-CoA (C06027, C26H42N7O20P3S)
- 2-Methylfumaryl-CoA (C06028, C26H40N7O19P3S)

[Substrate-product pairs]
- L-erythro-3-Methylmalyl-CoA / 2-Methylfumaryl-CoA (RC01984)

[Pathways]
- Glyoxylate and dicarboxylate metabolism (map00630)
- C5-Branched dibasic acid metabolism (map00660)
- Other carbon fixation pathways (map00720)
- Metabolic pathways (map01100)
- Microbial metabolism in diverse environments (map01120)
- Carbon metabolism (map01200)

[Modules]
- Ethylmalonyl pathway (M00373)
- 3-Hydroxypropionate bi-cycle (M00376)
- Methylaspartate cycle (M00740)

[Enzymes]
- 2-methylfumaryl-CoA hydratase (EC 4.2.1.148)

[Orthologs]
- 2-methylfumaryl-CoA hydratase (mch, mcd, K14449)

[Cross-references]
- RHEA: 38266
